probable oxidoreductase (PA1127); also called gsp69

Organism: Pseudomonas aeruginosa PAO1
Location: Cytoplasmic
General function: oxidation-reduction process
Specific function: oxidoreductase activity